Type: protein
Organism: Homo sapiens

Targets:
1. [this protein] up-regulates the quantity of D-glyceraldehyde 3-phosphate(2-) (small molecule) by chemical modification. PMID 24929114
2. [this protein] up-regulates the quantity of sedoheptulose 7-phosphate (small molecule) by chemical modification. PMID 24929114
3. [this protein] down-regulates the quantity of D-ribofuranose 5-phosphate(2-) (small molecule) by chemical modification. PMID 24929114
4. [this protein] down-regulates the quantity of D-xylulose 5-phosphate(2-) (small molecule) by chemical modification. PMID 24929114

Regulator: TKT
Identifier: P29401
Protein name: Transketolase